SynGO synapse annotation of Dgkq
GO-CAM causal activity model. Organism: Mus musculus.
Rationale: DGKθ is shown to primarily localize to Glut synapses (Fig.1E-G). Biochemical enrichment suggests localization to both pre- and postsynaptic compartments (Fig.D).. Experimental description: From personal communication with the author: Western blot: mouse tissue Immunocytochem: rat neurons 31/10/2017 Pim - Since pre post localization depends on panel D I make the annotation to the mouse species

Annotated activities:
1. activity of Dgkq [cell fractionation, cell-based assay, confocal microscopy, immunodetection assay, qualitative western immunoblotting: PMID 26748701]
   occurs in: presynapse (part of forebrain) [PMID 26748701]
2. activity of Dgkq [cell fractionation, cell-based assay, confocal microscopy, immunodetection assay, qualitative western immunoblotting: PMID 26748701]
   occurs in: presynapse (part of glutamatergic synapse (part of hippocampal formation)) [PMID 26748701]

Gene products: Dgkq